RHEA:71355: 5alpha-dihydrotestosterone sulfate(out) + 2 Na(+)(out) = 5alpha-dihydrotestosterone sulfate(in) + 2 Na(+)(in)

Left side:
- 5alpha-dihydrotestosterone sulfate [5α-dihydrotestosterone sulfate(1−)] (outside): CHEBI:136982; formula C19H29O5S, charge -1; SMILES C[C@]12CCC(=O)C[C@@H]1CC[C@@H]1[C@@H]2CC[C@]2(C)[C@@H](OS(=O)(=O)[O-])CC[C@@H]12
- 2 x Na(+) [sodium(1+)] (outside): CHEBI:29101; formula Na, charge 1; SMILES [Na+]
Right side:
- 5alpha-dihydrotestosterone sulfate [5α-dihydrotestosterone sulfate(1−)] (inside): CHEBI:136982; formula C19H29O5S, charge -1; SMILES C[C@]12CCC(=O)C[C@@H]1CC[C@@H]1[C@@H]2CC[C@]2(C)[C@@H](OS(=O)(=O)[O-])CC[C@@H]12
- 2 x Na(+) [sodium(1+)] (inside): CHEBI:29101; formula Na, charge 1; SMILES [Na+]
Reaction SMILES (left to right): [H][C@@]12CC[C@]3([H])[C@]([H])(CC[C@]4(C)[C@@H](OS(=O)(=O)[O-])CC[C@@]34[H])[C@@]1(C)CCC(=O)C2.[Na+].[Na+]>>[H][C@@]12CC[C@]3([H])[C@]([H])(CC[C@]4(C)[C@@H](OS(=O)(=O)[O-])CC[C@@]34[H])[C@@]1(C)CCC(=O)C2.[Na+].[Na+]
Status: approved, transport across a membrane, chemically balanced.

Enzymes curated in Swiss-Prot (4 proteins, 4 organisms):
- Homo sapiens (Human): SLC10A6, Sodium-dependent organic anion transporter (Q3KNW5; experimental; PMID:28951227)
- Bos taurus (Bovine): SLC10A6, Sodium-dependent organic anion transporter (A6QP84; by similarity)
- Mus musculus (Mouse): Slc10a6, Sodium-dependent organic anion transporter (Q9CXB2; by similarity)
- Rattus norvegicus (Rat): Slc10a6, Sodium-dependent organic anion transporter (Q70EX6; by similarity)

Literature: PMID:28951227
